MNXR173148: ATP:D-galactose 1-phosphotransferase

Reaction: beta-D-galactose + ATP = alpha-D-galactose 1-phosphate + H(+) + ADP
Mass and charge balanced.
Compounds:
- beta-D-galactose (MNXM112; chebi:27667), C6H12O6, charge 0, SMILES OC[C@H]1O[C@@H](O)[C@H](O)[C@@H](O)[C@H]1O
- ATP (MNXM3; chebi:30616), C10H12N5O13P3, charge -4, SMILES NC1=NC=NC2=C1N=CN2[C@@H]1O[C@H](COP(=O)([O-])OP(=O)([O-])OP(=O)([O-])[O-])[C@@H](O)[C@H]1O
- alpha-D-galactose 1-phosphate (MNXM1364213; chebi:58336), C6H11O9P, charge -2, SMILES O=P([O-])([O-])O[C@H]1O[C@H](CO)[C@H](O)[C@H](O)[C@H]1O
- H(+) (MNXM1; mnx:PROTON), H, charge 1, SMILES [H+]
- ADP (MNXM40333; chebi:456216), C10H12N5O10P2, charge -3, SMILES NC1=NC=NC2=C1N=CN2[C@@H]1O[C@H](COP(=O)([O-])OP(=O)([O-])[O-])[C@@H](O)[C@H]1O
EC numbers: 2.7.1.6 (galactokinase)

The same reaction in each source database:
- ModelSEED rxn15120 (ATP:D-galactose 1-phosphotransferase; Galactokinase; R01092): ATP + beta D-Galactose = ADP + H+ + D-Galactose 1-phosphate
- ModelSEED rxn32406 (Galactokinase; ATP:D-galactose 1-phosphotransferase; rxn304_p): ATP + beta D-Galactose = ADP + H+ + D-Galactose 1-phosphate
- ModelSEED rxn32409 (Galactokinase; ATP:D-galactose 1-phosphotransferase; rxn304_v): ATP + beta D-Galactose = ADP + H+ + D-Galactose 1-phosphate
